sunakiment
Type: antibody

Targets:
thymic stromal lymphopoietin (antibody, binding; pKd 10.3; monkey)
thymic stromal lymphopoietin (antibody, binding, selective; pKd 10.5; human)
thymic stromal lymphopoietin (antibody, binding; pKd 6.4; mouse)